Relations of Homo sapiens NEU4 in Comparative Toxicogenomics Database, through Pathway Commons

NEU4 is affected by 2,3,7,8-tetrachlorodibenzodioxine [PMID 20106945]; 4,4'-sulfonyldiphenol [PMID 34979203]; Licochalcone B [PMID 33647349]; N-Nitrosopyrrolidine [PMID 32234424]; O-methyleugenol [PMID 32234424]; Resveratrol [PMID 23557933]; S-(1,2-dichlorovinyl)-L-cysteine [PMID 35811015]; all-trans-retinoic acid [PMID 23724009]; aristolochic acid A [PMID 33212167]; benzo[a]pyrene [PMID 20064835, 27901495, 32234424]; bisphenol A [PMID 21786754, 30903817]; butanal [PMID 26079696]; copper(II) sulfate [PMID 19549813]; cyclosporin A [PMID 25562108, 27989131]; hydroquinone O-beta-D-glucopyranoside [PMID 17103032]; lipopolysaccharide [PMID 35811015]; malathion [PMID 37047231]; propanal [PMID 26079696]; silicon dioxide [PMID 25895662]; triclosan [PMID 30510588]; urethane [PMID 28818685]; valproic acid [PMID 29154799].